White matter
Organism: Homo sapiens
Source: UniProt tissue, tissue

Members (11):
1. ACTR3B, AZIN2, BIN1, CYP46A1, EZR, NCKAP1, POLR3A, QRFP, TM4SF20, TUBB4A, WDR73